Organism: Geobacter sulfurreducens (strain ATCC 51573 / DSM 12127 / PCA)

Sub-pathway: L-leucine from 3-methyl-2-oxobutanoate
Step 2 of 4: 3-isopropylmalate dehydratase large subunit, gene leuC (GSU1903), UniProt Q74BX5, EC 4.2.1.33
  (2R,3S)-3-isopropylmalate = (2S)-2-isopropylmalate [RHEA:32287]
  Cofactors: [4Fe-4S] cluster
  Evidence for the pathway: by sequence model
Step 3 of 4: 3-isopropylmalate dehydrogenase, gene leuB (GSU2879), UniProt Q748X2, EC 1.1.1.85
  (2R,3S)-3-isopropylmalate + NAD(+) = 4-methyl-2-oxopentanoate + CO2 + NADH [RHEA:32271]
  Cofactors: Mg(2+), Mn(2+)
  Location: Cytoplasm
  Function: Catalyzes the oxidation of 3-carboxy-2-hydroxy-4-methylpentanoate (3-isopropylmalate) to 3-carboxy-4-methyl-2-oxopentanoate. The product decarboxylates to 4-methyl-2 oxopentanoate.
  Evidence for the pathway: by sequence model

Pathway: L-leucine biosynthesis (amino-acid biosynthesis) in Geobacter sulfurreducens (strain ATCC 51573 / DSM 12127 / PCA).
